Regulog: FnrN/FixK/AadR - Rhizobiales
Species: Rhizobiales
Database: RegPrecise 3
Biological process: Oxidative stress response; Nitrogen fixation
Effector: Oxygen
Regulator family: CRP
Regulator type: Transcription factor
Regulation mode: repressor (activator)
Genomes: Mesorhizobium loti MAFF303099 (18 genes); Rhizobium sp. NGR234 (29 genes); Brucella melitensis 16M (13 genes); Xanthobacter autotrophicus Py2 (14 genes); Agrobacterium tumefaciens str. C58 (Cereon) (51 genes); Rhizobium leguminosarum bv. viciae 3841 (33 genes); Bradyrhizobium japonicum USDA 110 (33 genes); Rhodopseudomonas palustris CGA009 (74 genes); Mesorhizobium sp. BNC1 (28 genes); Sinorhizobium meliloti 1021 (33 genes); Bradyrhizobium sp. BTAi1 (44 genes); Nitrobacter winogradskyi Nb-255 (8 genes); Rhizobium etli CFN 42 (37 genes); Azorhizobium caulinodans ORS 571 (18 genes)
Most common sites: TTCTTGATCTGCATCAAGGA, TTGTTGATGTAGATCAAGGA, GGTTTGATCCTGATCAAGCG, GACTTGACGCAGATCAAGGT, TCTTTGACAATTGGCAAAGA, TGCTTGATGAAGATCAACGA

Regulated gene orthologs, most conserved first:
- ccoI (Type cbb3 cytochrome oxidase biogenesis protein CcoI; Copper-translocating P-type ATPase (EC 3.6.3.4)): 13 of 14 genomes (mlr6417, NGR_c17910, BMEI1569, Xaut_0465, Atu1528, pRL100210, blr2769, RPA0013, Meso_2255, SMa1209, BBta_2797, RHE_PF00501, AZC_4529)
- ccoN (Cytochrome c oxidase subunit CcoN (EC 1.9.3.1)): 13 of 14 genomes (mll6630, NGR_c17990, BMEI1564, Xaut_0459, Atu1537, pRL100205, blr2763, RPA0019, Meso_2250, SMa1220, BBta_2792, RHE_PD00296, AZC_4523)
- ccoO (Cytochrome c oxidase subunit CcoO (EC 1.9.3.1)): 13 of 14 genomes (mll6629, NGR_c17980, BMEI1565, Xaut_0460, Atu1536, pRL100206, blr2764, RPA0018, Meso_2251, SMa1216, BBta_2793, RHE_PD00295, AZC_4524)
- ccoP (Cytochrome c oxidase subunit CcoP (EC 1.9.3.1)): 13 of 14 genomes (mll6628, NGR_c17970, BMEI1566, Xaut_0462, Atu1534, pRL100207, blr2766, RPA0016, Meso_2253, SMa1213, BBta_2794, RHE_PD00293, AZC_4526)
- ccoG (Type cbb3 cytochrome oxidase biogenesis protein CcoG, involved in Cu oxidation): 12 of 14 genomes (mlr6415, NGR_c17930, BMEI1567, Xaut_0463, Atu1530, pRL100208, blr2767, RPA0015, SMa1211, BBta_2795, RHE_PF00503, AZC_4527)
- ccoH (Type cbb3 cytochrome oxidase biogenesis protein CcoH): 12 of 14 genomes (mlr6416, NGR_c17920, BMEI1568, Xaut_0464, Atu1529, pRL100209, blr2768, RPA0014, SMa1210, BBta_2796, RHE_PF00502, AZC_4528)
- ccoS (Type cbb3 cytochrome oxidase biogenesis protein CcoS, involved in heme b insertion): 12 of 14 genomes (msr6418, NGR_c17900, Xaut_0466, Atu1527, pRL100210A, bsr2770, RPA0012, Meso_2256, SMa1208, BBta_2798, RHE_PF00500, AZC_4530)
- ccoQ (Cytochrome c oxidase subunit CcoQ (EC 1.9.3.1)): 10 of 14 genomes (msl6627, Xaut_0461, Atu1535, pRL100206A, bsr2765, RPA0017, Meso_2252, SMa1214, RHE_PD00294, AZC_4525)
- adhA (Alcohol dehydrogenase (EC 1.1.1.1), zinc containing): 10 of 14 genomes (NGR_c03790, BMEI1746, Atu0626, pRL90027, bll5655, Meso_2263, SMa1296, BBta_5308, RHE_PC00106, AZC_0320)
- hemA (5-aminolevulinate synthase (EC 2.3.1.37)): 10 of 14 genomes (NGR_c30700, Xaut_2126, Atu2613, pRL90008, bll1200, RPA0854, SMc03104, Nwi_0242, RHE_PF00489, AZC_0334)
- nirK (Copper-containing nitrite reductase (EC 1.7.2.1)): 9 of 14 genomes (NGR_c09950, BMEII0988, Atu4382, blr7089, RPA4145, Meso_2243, SMa1250, BBta_6826, RHE_PF00525)
- nirV (Nitrite reductase accessory protein NirV): 9 of 14 genomes (NGR_c09960, BMEII0987, Atu4381, blr7090, RPA4146, Meso_4272, SMa1247, BBta_6827, RHE_PF00526)
- ompW (Outer membrane protein W precursor): 8 of 14 genomes (NGR_a02570, BMEI0454, Xaut_1968, Atu3191, blr1311, RPA4502, BBta_0946, AZC_3742)
- fnrN (Nitrogen fixation and oxygen response transcriptional regulator FnrN, Crp family): 6 of 14 genomes (mlr6409, NGR_c18100, BMEI1294, Atu1602, RL2818, RHE_CH02479)
- ctaC (Cytochrome c oxidase polypeptide II (EC 1.9.3.1)): 6 of 14 genomes (NGR_c05230, Atu0767, SMc00009, BBta_0828, Nwi_0761, RHE_CH00952)
- ctaD (Cytochrome c oxidase polypeptide I (EC 1.9.3.1)): 6 of 14 genomes (NGR_c05240, Atu0768, SMc00010, BBta_0829, Nwi_0762, RHE_CH00953)
- ctaB (Heme O synthase, protoheme IX farnesyltransferase (EC 2.5.1.-) COX10-CtaB): 6 of 14 genomes (NGR_c05250, Atu0769, SMc00450, BBta_0830, Nwi_0763, RHE_CH00954)
- ctaG (Cytochrome oxidase biogenesis protein Cox11-CtaG, copper delivery to Cox1): 6 of 14 genomes (NGR_c05270, Atu0770, SMc00012, BBta_0832, Nwi_0765, RHE_CH00955)
- ctaE (Cytochrome c oxidase polypeptide III (EC 1.9.3.1)): 6 of 14 genomes (NGR_c05280, Atu0771, SMc00013, BBta_0833, Nwi_0766, RHE_CH00956)
- ctaX (Hypothetical protein in cta gene cluster): 5 of 14 genomes (NGR_c05260, Atu8013, SMc00130, BBta_0831, Nwi_0764)
- COG2187 (Predicted kinase): 5 of 14 genomes (Xaut_0668, pRL90039, blr6071, RPA4242, BBta_5756)
- hspC2 (Small heat shock protein): 5 of 14 genomes (RL1883, blr7961, Meso_2276, SMa1118, BBta_3527)
- ccmI (Cytochrome c heme lyase subunit CcmI): 4 of 14 genomes (mlr7688, Atu0973, RPA1919, RHE_PF00498)
- ccmE (Cytochrome c-type biogenesis protein CcmE, heme chaperone): 4 of 14 genomes (mlr7689, Atu0974, RPA1920, RHE_PF00497)
- ccmF (Cytochrome c heme lyase subunit CcmF): 4 of 14 genomes (mlr7690, Atu0975, RPA1921, RHE_PF00496)
- napE (Periplasmic nitrate reductase component NapE): 4 of 14 genomes (NGR_c09990, bsr7036, SMa1241, BBta_1864)
- napD (Periplasmic nitrate reductase component NapD): 4 of 14 genomes (NGR_c10010, blr7037, SMa1239, BBta_1863)
- napA (Periplasmic nitrate reductase precursor (EC 1.7.99.4)): 4 of 14 genomes (NGR_c10020, blr7038, SMa1236, BBta_1862)
- napB (Nitrate reductase cytochrome c550-type subunit): 4 of 14 genomes (NGR_c10030, blr7039, SMa1233, BBta_1861)
- napC (Cytochrome c-type protein NapC): 4 of 14 genomes (NGR_c10040, blr7040, SMa1232, BBta_1860)
- nnrR (Nitric oxide stress response transcriptional regulator NnrR, Crp family): 4 of 14 genomes (NGR_c09970, BMEII0986, Atu4380, RHE_PF00527)
- bsr3073 (Conserved hypothetical protein): 4 of 14 genomes (Xaut_3275, bsr3073, RPA1014, BBta_3726)
- blr6062 (Putative cytochrome C6 precursor): 4 of 14 genomes (blr6062, RPA4235, BBta_5747, Nwi_1034)
- ccmH (Cytochrome c heme lyase subunit CcmH): 3 of 14 genomes (mlr7691, Atu0976, RPA1922)
- nnrU (NnrU family protein, required for expression of nitric oxide and nitrite reductases (Nir and Nor)): 3 of 14 genomes (NGR_c09820, Atu4392, RHE_PF00528)
- paz (pseudoazurin): 3 of 14 genomes (NGR_c09980, Atu2283, SMa1243)
- adhP (Predicted alcohol dehydrogenase (EC 1.1.1.1), zinc containing): 3 of 14 genomes (Xaut_0669, blr6070, BBta_5755)
- cydR (Predicted transcriptional regulator, ArsR family): 3 of 14 genomes (Atu4088, pRL90275, AZC_0581)
- cydD (ATP-binding/permease protein CydD): 3 of 14 genomes (Atu4089, pRL90276, AZC_0582)
- cydC (ATP-binding/permease protein CydC): 3 of 14 genomes (Atu4090, pRL90277, AZC_0583)
- cydA (Cytochrome d ubiquinol oxidase subunit I (EC 1.10.3.-)): 3 of 14 genomes (Atu4091, pRL90278, AZC_0584)
- cydB (Cytochrome d ubiquinol oxidase subunit II (EC 1.10.3.-)): 3 of 14 genomes (Atu4092, pRL90279, AZC_0585)
- nuoA (NADH ubiquinone oxidoreductase chain A (EC 1.6.5.3)): 3 of 14 genomes (Atu1268, RPA4264, Meso_1022)
- nuoB (NADH-ubiquinone oxidoreductase chain B (EC 1.6.5.3)): 3 of 14 genomes (Atu1269, RPA4263, Meso_1023)
- nouD (NADH-ubiquinone oxidoreductase chain D (EC 1.6.5.3)): 3 of 14 genomes (Atu1272, RPA4262, Meso_1025)
- nuoE (NADH-ubiquinone oxidoreductase chain E (EC 1.6.5.3)): 3 of 14 genomes (Atu1274, RPA4261, Meso_1026)
- nuoF (NADH-ubiquinone oxidoreductase chain F (EC 1.6.5.3)): 3 of 14 genomes (Atu1275, RPA4260, Meso_1027)
- nuoG (NADH-ubiquinone oxidoreductase chain G (EC 1.6.5.3)): 3 of 14 genomes (Atu1276, RPA4259, Meso_1028)
- nuoH (NADH-ubiquinone oxidoreductase chain H (EC 1.6.5.3)): 3 of 14 genomes (Atu1277, RPA4258, Meso_1029)
- nuoI (NADH-ubiquinone oxidoreductase chain I (EC 1.6.5.3)): 3 of 14 genomes (Atu1278, RPA4257, Meso_1030)
- nuoJ (NADH-ubiquinone oxidoreductase chain J (EC 1.6.5.3)): 3 of 14 genomes (Atu1279, RPA4256, Meso_1031)
- nuoK (NADH-ubiquinone oxidoreductase chain K (EC 1.6.5.3)): 3 of 14 genomes (Atu1280, RPA4255, Meso_1032)
- nuoL (NADH-ubiquinone oxidoreductase chain L (EC 1.6.5.3)): 3 of 14 genomes (Atu1281, RPA4254, Meso_1033)
- nuoM (NADH-ubiquinone oxidoreductase chain M (EC 1.6.5.3)): 3 of 14 genomes (Atu1282, RPA4253, Meso_1034)
- nuoN (NADH-ubiquinone oxidoreductase chain N (EC 1.6.5.3)): 3 of 14 genomes (Atu1283, RPA4252, Meso_1035)
- osmY (Osmotically inducible protein Y precursor): 3 of 14 genomes (RL1878, Meso_2264, RHE_PD00022)
- aadR (Nitrogen fixation and oxygen response transcriptional regulator AadR, Crp family): 3 of 14 genomes (bll6061, RPA4234, BBta_5746)
- nosR (Nitrous oxide reductase maturation protein NosR): 3 of 14 genomes (blr0314, SMa1179, BBta_6007)
- bll2758 (Predicted transcriptional regulator, two-component, OmpR family): 3 of 14 genomes (bll2758, RPA4249, BBta_2787)
- napF (Periplasmic nitrate reductase, ferredoxin-type protein NapF): 2 of 14 genomes (NGR_c10000, SMa1240)
- Atu8040 (Conserved hypothetical protein): 2 of 14 genomes (NGR_c09830, Atu8040)
- PF00083 (Predicted transporter, MFS family): 2 of 14 genomes (Xaut_0467, AZC_4531)
- cydX (Cytochrome d ubiquinol oxidase subunit CydX (EC 1.10.3.-)): 2 of 14 genomes (Atu8036, AZC_0586)
- nuoC (NADH-ubiquinone oxidoreductase chain C (EC 1.6.5.3)): 2 of 14 genomes (Atu1270, Meso_1024)
- sinR (Biofilm formation transcriptional regulator SinR, Crp Family): 2 of 14 genomes (Atu2394, RL3726)
- fixKf (Nitrogen fixation and oxygen response transcriptional regulator FixKf, Crp family): 2 of 14 genomes (pRL90019, RHE_PF00508)
- fixLf (Two-component oxygen-sensor histidine kinase FixLf): 2 of 14 genomes (pRL90020, RHE_PF00509)
- ppsA (Phosphoenolpyruvate synthase (EC 2.7.9.2)): 2 of 14 genomes (blr4655, BBta_6481)
- hemN (Coproporphyrinogen III oxidase, oxygen-independent (EC 1.3.99.22)): 2 of 14 genomes (bll7086, BBta_6824)
- bchE (Mg-protoporphyrin IX monomethyl ester oxidative cyclase (EC 1.14.13.81)): 2 of 14 genomes (RPA1668, BBta_6404)
- RPA1090 (Predicted transcriptional regulator, Crp family): 2 of 14 genomes (RPA1090, BBta_3690)
- mhpA (Protocatechuate 4,5-dioxygenase alpha chain (EC 1.13.11.8)): 2 of 14 genomes (RPA1006, BBta_2733)
- mhpB (Protocatechuate 4,5-dioxygenase beta chain (EC 1.13.11.8)): 2 of 14 genomes (RPA1007, BBta_2734)
- nosZ (Nitrous-oxide reductase (EC 1.7.99.6)): 2 of 14 genomes (SMa1182, BBta_6008)
- nosD (Nitrous oxide reductase maturation protein NosD): 2 of 14 genomes (SMa1183, BBta_6009)
- nosF (Nitrous oxide reductase maturation protein NosF (ATPase)): 2 of 14 genomes (SMa1184, BBta_6010)
- nosY (Nitrous oxide reductase maturation transmembrane protein NosY): 2 of 14 genomes (SMa1185, BBta_6011)
- nosL (Nitrous oxide reductase maturation protein, outer-membrane lipoprotein NosL): 2 of 14 genomes (SMa1186, BBta_6012)
- nosX (Nitrous oxide reductase maturation periplasmic protein NosX): 2 of 14 genomes (SMa1188, BBta_6013)
- PF04828 (Hypothetical protein): 1 of 14 genomes (Atu1271)
- Atu1273 (Conserved hypothetical protein): 1 of 14 genomes (Atu1273)
- attK (Succinate-semialdehyde dehydrogenase [NAD] (EC 1.2.1.24); Succinate-semialdehyde dehydrogenase [NADP+] (EC 1.2.1.16)): 1 of 14 genomes (bll3998)
- phbC (Polyhydroxyalkanoic acid synthase): 1 of 14 genomes (bll6073)
- hemC (Porphobilinogen deaminase (EC 2.5.1.61)): 1 of 14 genomes (RPA1505)
- bchI (Protoporphyrin IX Mg-chelatase subunit I (EC 6.6.1.1)): 1 of 14 genomes (RPA1506)
- bchD (Protoporphyrin IX Mg-chelatase subunit D (EC 6.6.1.1)): 1 of 14 genomes (RPA1507)
- cbbF (Fructose-1,6-bisphosphatase, type I (EC 3.1.3.11)): 1 of 14 genomes (RPA4645)
- cbbP (Phosphoribulokinase (EC 2.7.1.19)): 1 of 14 genomes (RPA4644)
- cbbT1 (Transketolase (EC 2.2.1.1)): 1 of 14 genomes (RPA4643)
- cbbA (Fructose-bisphosphate aldolase class II (EC 4.1.2.13)): 1 of 14 genomes (RPA4642)
- cbbM (Ribulose bisphosphate carboxylase (EC 4.1.1.39)): 1 of 14 genomes (RPA4641)
- irr (Iron-responsive regulator Irr, Fur family): 1 of 14 genomes (RPA2339)
- COG2524 (Predicted transcriptional regulator, contains C-terminal CBS domains): 1 of 14 genomes (RPA4241)
- phyB1 (Phytochrome, two-component sensor histidine kinase (EC 2.7.3.-); Cyanobacterial phytochrome B): 1 of 14 genomes (RPA3015)
- phyB2 (Phytochrome, two-component sensor histidine kinase (EC 2.7.3.-); Cyanobacterial phytochrome B): 1 of 14 genomes (RPA3016)
- rphyB (Two-component system response regulator): 1 of 14 genomes (RPA3017)
- COG0642 (Hypothetical protein): 1 of 14 genomes (RPA3018)
- pufB (Light-harvesting LHI, beta subunit): 1 of 14 genomes (RPA1525)
- pufA (Light-harvesting LHI, alpha subunit): 1 of 14 genomes (RPA1526)
- COG3181 (Conserved hypothetical protein): 1 of 14 genomes (RPA4694)
- ligR (Transcriptional regulator LigR, LysR family): 1 of 14 genomes (RPA4695)
- hbaB (4-hydroxybenzoyl-CoA reductase, gamma subunit (EC 1.3.99.20)): 1 of 14 genomes (RPA0670)
- hbaC (4-hydroxybenzoyl-CoA reductase, alpha subunit (EC 1.3.99.20)): 1 of 14 genomes (RPA0671)
- hbaD (4-hydroxybenzoyl-CoA reductase, beta subunit (EC 1.3.99.20)): 1 of 14 genomes (RPA0672)
- iorA (Indolepyruvate oxidoreductase subunit IorA (EC 1.2.7.8)): 1 of 14 genomes (RPA1224)
- iorB (Indolepyruvate oxidoreductase subunit IorB (EC 1.2.7.8) / Ferredoxin): 1 of 14 genomes (RPA1225)
- korA (2-oxoglutarate oxidoreductase, alpha subunit (EC 1.2.7.3)): 1 of 14 genomes (RPA1226)
- korB (2-oxoglutarate oxidoreductase, beta subunit (EC 1.2.7.3)): 1 of 14 genomes (RPA1227)
- korC (2-oxoglutarate oxidoreductase, gamma subunit (EC 1.2.7.3)): 1 of 14 genomes (RPA1228)
- paaK (Phenylacetate-coenzyme A ligase (EC 6.2.1.30)): 1 of 14 genomes (RPA1229)
- phaC (Polyhydroxyalkanoic acid synthase): 1 of 14 genomes (RPA4243)
- mtrA (Decaheme cytochrome c MtrA): 1 of 14 genomes (RPA0746)
- badD (Benzoyl-CoA reductase subunit BadD (EC 1.3.99.15)): 1 of 14 genomes (RPA0657)
- badE (Benzoyl-CoA reductase subunit BadE (EC 1.3.99.15)): 1 of 14 genomes (RPA0658)
- badF (Benzoyl-CoA reductase subunit BadF (EC 1.3.99.15)): 1 of 14 genomes (RPA0659)
- badG (Benzoyl-CoA reductase subunit BadG (EC 1.3.99.15)): 1 of 14 genomes (RPA0660)
- badA (Benzoate-CoA ligase (EC 6.2.1.25)): 1 of 14 genomes (RPA0661)
- RPA0260 (Possible photosynthesis gene regulator, AppA/PpaA family): 1 of 14 genomes (RPA0260)
- COG5473 (Predicted integral membrane protein): 1 of 14 genomes (Meso_2254)
